Chlorothiazide
KEGG drug group DG00268

Class:
  Cardiovascular agent
  DG03231  Antihypertensive
  DG01749  Thiazide diuretic
  DG01690  Sulfonamide diuretic
  DG01749  Thiazide diuretic

Members:
  D00519  Chlorothiazide (JAN/USP/INN)  <US>
  D03471  Chlorothiazide sodium (USP)  <US>

Comment:
  ATC code: C03AA04
